Type: chemical
Organism: Homo sapiens

Targets:
[this chemical] up-regulates the quantity of 2'-3'-cGAMP(2-) (small molecule) as its precursor. PMID 23258413

Regulator: GTP(4-)
Identifier: CHEBI:37565